A pathway in Caenorhabditis elegans.

Steps of the pathway (the order is not curated; it follows the arrows of the diagram):
1. sos-1 -> let-60
2. gap-1 -| let-60
3. let-60 -> lin-45
4. lin-45 -> mek-2
5. mek-2 -> mpk-1
6. mpk-1 -> lin-31
7. mpk-1 -| lin-1
8. lin-31 -> primary cell fate
9. lin-31 -| primary cell fate
10. lin-1 -| primary cell fate
11. lin-1 -| secondary cell fate
12. lin-31 -| secondary cell fate
13. lin-31 -> secondary cell fate
14. sur-6 -> ksr-1
15. sur-6 -> mpk-1:lin-45:mek-2:ksr-1 complex
16. lin-12 -> lip-1
17. lip-1 -| mpk-1
18. sur-2 -> primary cell fate
19. sur-2 -> secondary cell fate
20. lin-25 -> primary cell fate
21. lin-25 -> secondary cell fate
22. lin-39 -> primary cell fate
23. lin-39 -> lateral inhibition
24. lin-39 -> secondary cell fate

Also drawn, without a connecting line: let-23

Gene products (18): lin-31, sem-5, sur-6, sur-2, lip-1, lin-25, lin-39, mpk-1, lin-12, gap-1, lin-45, mek-2, let-60, let-23, lin-3, lin-1, sos-1, ksr-1

Pathway name: Vulval development and SynMuv
Organism: Caenorhabditis elegans. WikiPathways WP680.
Classified as: regulatory pathway

Diagram labels: Anchor Cell